Regulon: CueR regulon
Organism: Shewanella amazonensis SB2B
Source: RegPrecise 3
Regulator type: Transcription factor
Regulation mode: activator (repressor)
Size: 3 genes in 2 operons
Method: comparative genomics reconstruction; positions are relative to the first gene's start codon
Biological process: Copper resistance
Effector: Copper ion, (Cu+)
Regulator family: MerR
Regulator locus tag: Sama_1785
Regulog: CueR - Shewanellaceae

Regulated operons:
Operon copA-cueR
  Site: ACCTTCCCATAATGGCAAGGT at -67 (score 5.5)
  copA (Sama_1786): Copper-translocating P-type ATPase (EC 3.6.3.4)
  cueR (Sama_1785): Copper-responsive transcriptional regulator, MerR family
Operon copZ
  Site: ACCTTGCCATTATGGGAAGGT at -114 (score 5.5)
  copZ (Sama_1787): Copper chaperone
